2,3,6,2',3',6'-hexachlorobiphenyl
Mus musculus, Comparative Toxicogenomics Database, MeSH C010498

2,3,6,2',3',6'-hexachlorobiphenyl results in decreased expression of mRNA:
- Arc, Cyp1a2, Cyp3a11, Mbp (PMID 28431184)

2,3,6,2',3',6'-hexachlorobiphenyl results in increased expression of protein:
- Cyp1a2, Cyp2b10, Cyp2b9 (PMID 28431184)

2,3,6,2',3',6'-hexachlorobiphenyl results in decreased expression of protein:
- Cyp2b10 (PMID 28431184)

2,3,6,2',3',6'-hexachlorobiphenyl affects the expression of mRNA:
- Nrgn (PMID 28431184)

2,3,6,2',3',6'-hexachlorobiphenyl results in increased expression of mRNA:
- Ppp1r9b (PMID 28431184)

Interactions in context:
- POR protein affects the metabolism of 2,3,6,2',3',6'-hexachlorobiphenyl (PMID 30729780)
- 2,3,6,2',3',6'-hexachlorobiphenyl affects the reaction [Ryanodine binds to RYR1 protein] (PMID 18954145)
